A drug

## Properties
- Formula: C21H29N5O2. C6H8O7
- Exact mass: 575.2591
- Mol weight: 575.61

## Efficacy
- Antianxiety, Serotonin 5-HT1A receptor agonist

## Targets
- HTR1A

## Pathways of the targets
- Neuroactive ligand-receptor interaction (hsa04080)
- Serotonergic synapse (hsa04726)

## Interactions
- DDI search

## Class
- Neuropsychiatric agent
- DG01483  5-HT1A-receptor agonist

Name of this drug: Tandospirone citrate (JAN/USAN)
KEGG drug D01992
Also called: SM 3997; Sediel (TN)

## Classification
- Therapeutic category of drugs in Japan > 1  Agents affecting nervous system and sensory organs > 11  Agents affecting central nervous system > 112  Hypnotics and sedatives, anxiolytics > 1129  Others
- Drug groups > Neuropsychiatric agent > DG01483  5-HT1A-receptor agonist > DG01306  Tandospirone
- Target-based classification of drugs > G Protein-coupled receptors > Rhodopsin family > Serotonin > HTR1A

## Comment
- Busupirone derivative
- Therapeutic category: 1129
- Chemical structure group: DG01306
- Product (DG01306): D01992<JP>

## Cross-references
- CAS: 112457-95-1
- PubChem: 7849054
- LigandBox: D01992
- NIKKAJI: J354.314E
